nap
Bacillus subtilis 168, DBTBS 4.1

Genes
Genes Synonyms Direction Genome position Function COG ID
nap
- 592303..593205 COG0596R

Operon evidence: Northern blotting (0.9 kb transcript); downstream genes are on the opposite strand
Reference: Yoshida K, et al. (2003)

Promoters

No Data

Terminator

Terminator sequence Absolute position Position from stop codon Free energy [kcal/mol] Downstream of
AAAAATAGAGTCCCTCTTATGGACTCTATTTTTCTTGGACAAA
     >>>>>>>>       <<<<<<<<
592211..592233
70..92
-12.9
nap
